A KEGG ortholog group

## Pathways
  MAPK signaling pathway (map04010)
  ErbB signaling pathway (map04012)
  PI3K-Akt signaling pathway (map04151)
  Hippo signaling pathway (map04390)
  Colorectal cancer (map05210)

## Diseases
  Colorectal cancer (H00020)

## Functional classification
  KEGG Orthology (KO) > Brite Hierarchies > Protein families: genetic information processing > Chaperones and folding catalysts
  KEGG Orthology (KO) > Brite Hierarchies > Protein families: signaling and cellular processes > Cytokines and neuropeptides
  KEGG Orthology (KO) > Brite Hierarchies > Protein families: signaling and cellular processes > Glycosaminoglycan binding proteins
  Chaperones and folding catalysts > Intramolecular chaperones > Others
  Cytokines and neuropeptides > Cytokines > Growth factors (RTK binding)
  Glycosaminoglycan binding proteins > Heparan sulfate / Heparin > Growth factors/receptors

Name of this ortholog: amphiregulin
KEGG ortholog K09782
Symbol: AREG

## Genes in model organisms
  Homo sapiens (human): AREG, AREGB
  Mus musculus (house mouse): Areg
  Rattus norvegicus (rat): Areg

## Cross-references
  GO: 0005154

## References
  Busser B et al. The multiple roles of amphiregulin in human cancer. Biochim Biophys Acta 1816:119-31 (2011) doi:10.1016/j.bbcan.2011.05.003
  Plowman GD et al. The amphiregulin gene encodes a novel epidermal growth factor-related protein with tumor-inhibitory activity. Mol Cell Biol 10:1969-81 (1990) PMID:2325643
